Organism: Salmonella typhi

Sub-pathway: glycine from L-serine
Step 1 of 1: Serine hydroxymethyltransferase 1, gene glyA1 (STY2802), UniProt P0A2E2, EC 2.1.2.1
  (6R)-5,10-methylene-5,6,7,8-tetrahydrofolate + glycine + H2O = (6S)-5,6,7,8-tetrahydrofolate + L-serine [RHEA:15481]
  Cofactors: pyridoxal 5'-phosphate
  Location: Cytoplasm
  Function: Catalyzes the reversible interconversion of serine and glycine with tetrahydrofolate (THF) serving as the one-carbon carrier. This reaction serves as the major source of one-carbon groups required for the biosynthesis of purines, thymidylate, methionine, and other important biomolecules. Also exhibits THF-independent aldolase activity toward beta-hydroxyamino acids, producing glycine and aldehydes, via a retro-aldol mechanism.
  Evidence for the pathway: by sequence model
Step 1 of 1: Serine hydroxymethyltransferase 2, gene glyA2 (STY3764), UniProt Q8Z2Z9, EC 2.1.2.1
  (6R)-5,10-methylene-5,6,7,8-tetrahydrofolate + glycine + H2O = (6S)-5,6,7,8-tetrahydrofolate + L-serine [RHEA:15481]
  Cofactors: pyridoxal 5'-phosphate
  Location: Cytoplasm
  Evidence for the pathway: by sequence model

Pathway: glycine biosynthesis (amino-acid biosynthesis) in Salmonella typhi.
